Pathway figure: Aerobactin biosynthetic pathway
Paper: Structural and functional delineation of aerobactin biosynthesis in hypervirulent Klebsiella pneumoniae. Daniel C. Bailey, et al. J Biol Chem. 2018 May 18;293(20):7841-7852. PMC5961048, F1

Caption: Aerobactin biosynthetic pathway. The model originally proposed by Neilands and co-workers () has been updated to reflect the biosynthesis functionally demonstrated herein. Also included are the [M + H]+ masses for aerobactin and its precursors.
